PpGpp biosynthesis in Pectobacterium atrosepticum (strain SCRI 1043 / ATCC BAA-672) (Erwinia carotovora subsp. atroseptica)

Class: Purine metabolism

Sub-pathway: ppGpp from GTP
Step 2 of 2: Guanosine-5'-triphosphate,3'-diphosphate pyrophosphatase, gene gppA (ECA4214), UniProt Q6CZD8, EC 3.6.1.40
  guanosine 3'-diphosphate 5'-triphosphate + H2O = guanosine 3',5'-bis(diphosphate) + phosphate + H(+) [RHEA:13073]
  Evidence for the pathway: by sequence model
